Relations of Homo sapiens SPDYE18 in Comparative Toxicogenomics Database, through Pathway Commons

SPDYE18 is affected by Lactic Acid [PMID 30851411]; N(alpha)-methyl-L-tryptophan [PMID 31054353]; acrylamide [PMID 32763439].